CHMP5: pathway-derived functional interactions
Reactome functional interaction network. Organism: Homo sapiens.

- CHMP5 acts on [activation, catalysis] RPS27A, UBA52, UBB, UBC.
- CHMP5 acts on [activation] PPIA.
- CHMP5 acts on [catalysis, same complex, shared input] CHMP2A, CHMP2B, CHMP3, CHMP4A, CHMP4B, CHMP4C, CHMP6, CHMP7.
- CHMP5 is functionally linked, without direction, to [same complex, shared input] MVB12A, MVB12B, NEDD4L, PDCD6IP, TSG101, UBAP1, VPS28, VPS37A, VPS37B, VPS37C, VPS37D.
- CHMP5 is functionally linked, without direction, to [same complex] VPS4A, VPS4B, VTA1.